Reaction: 2,6-beta-D-fructan fructanohydrolase
KEGG reaction R05624

Equation
H2O + Levan(m+n) <=> Levan(m) + Levan(n)

Compounds
- H2O (C00001, H2O)
- Levan (C06215, C12H22O11(C6H10O5)n)

Enzymes
- levanase (EC 3.2.1.65)

Orthologs
- levanase (sacC, levB, K01212)

Comment
- Same as: R06206
